Glucosinolate biosynthesis in Acinetobacter baumannii AB5075
Subsystem of Curated model of A. baumannii AB5075 (BioModels MODEL2406250009), a genome-scale metabolic model of Acinetobacter baumannii AB5075. It holds 3 reactions and 2 genes.
The model assigns no subsystems; reactions are grouped by the KEGG pathway of their KEGG reaction, so a group may be only a fragment of its pathway.

1. Isoleucine transaminase (ILETA), EC 2.6.1.42
   2-Oxoglutarate + L-Isoleucine ⇌ (S)-3-Methyl-2-oxopentanoate + L-Glutamate  (cytosol)
   Genes: ABUW_0587

2. Leucine transaminase (irreversible) (LEUTAi), EC 2.6.1.67, 2.6.1.42, 2.6.1.6
   4-Methyl-2-oxopentanoate + L-Glutamate → 2-Oxoglutarate + L-Leucine  (cytosol)
   Genes: ABUW_0587 or ABUW_3810

3. Valine transaminase (VALTA), EC 2.6.1.6, 2.6.1.42
   2-Oxoglutarate + L-Valine ⇌ 3-Methyl-2-oxobutanoate + L-Glutamate  (cytosol)
   Genes: ABUW_0587

Genes: ABUW_0587, ABUW_3810